Text mining of the figure suggests these Homo sapiens genes: SRC, AHR, ARNT, AHRR

Caption: The AHR genomic pathway. Inactive AHR forms a protein complex with two HSP90, XAP2, p23, and SRC in the cytoplasm. Once engaged with exogenous or endogenous ligands, the AHR sheds XAP2 and Src and translocates to the nucleus. In the nucleus, the AHR binds with the ARNT and forms an active heterodimer, which modulates the expression of target genes by binding to xenobiotic responsive elements (XRE, 5ʹ-CGCGTG-3ʹ), thus recruiting coactivators including NCoA-2 and p/CIP and transactivating a variety of genres including the hydroxylases CYP1A1, CYP1B1, AHRR, and IDO
Paper: When AHR signaling pathways meet viral infections. Jieke Hu, et al. Cell Commun Signal. 2023;21:42. PMC9951170, F2
Pathway figure: When AHR signaling pathways meet viral infections
